Organism: Homo sapiens
Source: Ramilowski location, location

Members (132):
- AAAS, ABCD1, ABCD2, ABCD3, ABCF2, ACAA1, ACAD11, ACOT2, ACOT4, ACOT8, ACOX1, ACOX2, ACOX3, ACOXL, ACSL1, ACSL3, ACSL5, ACSL6, AGPS, AGXT, AKAP11, ALDH16A1, ALOX15B, AMACR, ANKRD55, ATAD1, ATM, BAAT, BBOX1, CAT, CPT1C, CRAT, CROT, DAO, DDO, DECR1, DECR2, DHCR7, DHRS2, DHRS3, DHRS4, DHRS4L2, DIP2A, DIP2B, DIP2C, ECH1, ECI2, EHHADH, EPHX2, FAR2
- FDPS, FGGY, GK, GK2, GK5, GNPAT, GSTK1, HACL1, HADHB, HAO1, HAO2, HMGCL, HMGCR, HSD17B4, HSDL2, HSPD1, IDE, IDH1, IDI1, IDI2, ILVBL, LONP2, MARF1, MAVS, MLYCD, MPV17, MPV17L, MTARC2, MUL1, MVD, MVK, NRDC, NUDT1, NUDT12, NUDT13, NUDT19, NUDT7, PAOX, PAQR7, PECR, PEX10, PEX11A, PEX11B, PEX11G, PEX12, PEX13, PEX14, PEX19, PEX2, PEX26
- PEX3, PEX5, PEX7, PHLDA1, PHYH, PHYHD1, PIPOX, PMVK, PNPLA8, PRDX5, PRKD3, PSMD6, PTGR3, PXMP2, PXMP4, PXT1, SCP2, SCP2D1, SERHL, SERHL2, SLC25A17, SLC25A20, SLC27A2, SMOX, SOD1, SZT2, TKT, TMEM135, TRIM37, TYSND1, UBE2O, XDH

Category: peroxisome